Organism: Homo sapiens

## Subunits
DNA replication licensing factor MCM2 (MCM2, UniProt P49736), EC 3.6.4.12. Acts as component of the MCM2-7 complex (MCM complex) which is the putative replicative helicase essential for 'once per cell cycle' DNA replication initiation and elongation in eukaryotic cells. The active ATPase sites in the MCM2-7 ring are formed through the interaction surfaces of two neighboring subunits such that a critical structure of a conserved arginine finger motif is provided in trans relative to the ATP-binding site of the Walker A box of the adjacent subunit. The six ATPase active sites, however, are likely to contribute differentially to the complex helicase activity. Required for the entry in S phase and for cell division.
DNA replication licensing factor MCM6 (MCM6, UniProt Q14566), EC 3.6.4.12. Acts as component of the MCM2-7 complex (MCM complex) which is the putative replicative helicase essential for 'once per cell cycle' DNA replication initiation and elongation in eukaryotic cells. The active ATPase sites in the MCM2-7 ring are formed through the interaction surfaces of two neighboring subunits such that a critical structure of a conserved arginine finger motif is provided in trans relative to the ATP-binding site of the Walker A box of the adjacent subunit. The six ATPase active sites, however, are likely to contribute differentially to the complex helicase activity.
DNA replication licensing factor MCM7 (MCM7, UniProt P33993), EC 3.6.4.12. Acts as component of the MCM2-7 complex (MCM complex) which is the putative replicative helicase essential for 'once per cell cycle' DNA replication initiation and elongation in eukaryotic cells. The active ATPase sites in the MCM2-7 ring are formed through the interaction surfaces of two neighboring subunits such that a critical structure of a conserved arginine finger motif is provided in trans relative to the ATP-binding site of the Walker A box of the adjacent subunit. The six ATPase active sites, however, are likely to contribute differentially to the complex helicase activity. Required for S-phase checkpoint activation upon UV-induced damage.

Enzyme or complex: MCM2-MCM6-MCM7 complex